Organism: Bos taurus
Type: enzyme
EC: 3.4.24.35
General function: Involved in calcium ion binding
Specific function: Could play a role in bone osteoclastic resorption. Cleaves type IV and type V collagen into large C-terminal three quarter fragments and shorter N-terminal one quarter fragments (By similarity).

Associated metabolites:
L-Cysteine

Protein: Matrix metalloproteinase-9 (gene MMP9, UniProt P52176, BMDBP00813)